MBD2/NuRD nucleosome remodeling and deacetylase complex
Organism: Homo sapiens
Complex Portal accession: CPX-880
Also called: Mi-2/NuRD complex; nucleosome remodeling and deacetylase complex; Mi-2 complex

Corepressor complex that couples histone deacetylase and ATP-dependent chromatin remodeling activities. It regulates the higher-order structure of chromatin, making chromatin more compact by removing acetyl groups from nucleosomes, and has important roles in the regulation of gene expression and DNA damage repair. The core of the complex is composed of six groups of proteins, each one with several paralogues (HDAC1/2, MTA1/2/3, RBBP4/7, GATAD2A/B, MBD2, and CHD3/4). Combinatorial assembly of these isoforms contributes to the targeting and function of the complex. It is currently not known whether GATAD2A/GATAD2B, RBBP4/RBBP7, and MTA1/MTA2/MTA3 form heterodimers/trimers or mutually exclusive homodimers/trimers. The CHD3/4 ATPase, utilizes energy derived from hydrolysis of ATP for DNA sliding and repositioning of nucleosomes. The second catalytic subunit, HDAC1/2 (histone deacetylase), deacetylates acetylated lysine residues of histone and non-histone proteins. This dual enzymatic activity is proposed to be important for the efficient formation of heterochromatin with densely packed hypoacetylated nucleosomes and the rapid termination of gene transcription. In addition to the well-described core subunits, a large number of proteins have been reported to interact with the NuRD complex, like DOC1 (O14519), KPNA2 (P52292), ZMYND8(Q9ULU4), ZNF512B/532/592/687(Q96KM6, Q9HCE3, Q92610, Q8N1G0), SALL4 (Q9UJQ4), PRMT5 (O14744), MEP50 (Q9BQA1). They also contribute to dictate the different biological functions of the NuRD complex.

Properties: RBBP4 and RBBP7 interactions with the NuRD complex are salt-stable but detergent-sensitive and they partially dissociate from the NuRD complex in a subunit exchange assay, suggesting that they have a dynamic role in the complex. The HDAC1:MTA1 dimer recruits four molecules of RBBP4/7 to the NuRD complex.

Gene Ontology: core promoter sequence-specific DNA binding (GO:0001046); damaged DNA binding (GO:0003684); DNA damage sensor activity (GO:0140612); NuRD complex (GO:0016581); positive regulation of transcription, DNA-templated (GO:0045893); ATP binding (GO:0005524); histone deacetylase activity (GO:0004407); double-stranded methylated DNA binding (GO:0010385); histone binding (GO:0042393); DNA-dependent ATPase activity (GO:0008094); chromatin remodeling (GO:0006338); DNA helicase activity (GO:0003678); ATPase-dependent chromatin remodeler activity (GO:0140658)

Components:
MTA2 (Metastasis-associated protein MTA2, UniProt O94776)
RBBP4 (Histone-binding protein RBBP4, UniProt Q09028)
CHD3 (ATP-dependent chromatin remodeler CHD3, UniProt Q12873)
MTA1 (Metastasis-associated protein MTA1, UniProt Q13330), 2 copies
HDAC1 (Histone deacetylase 1, UniProt Q13547), 2 copies
CHD4 (ATP-dependent chromatin remodeler CHD4, UniProt Q14839)
RBBP7 (Histone-binding protein RBBP7, UniProt Q16576)
GATAD2A (Transcriptional repressor p66-alpha, UniProt Q86YP4)
GATAD2B (Transcriptional repressor p66-beta, UniProt Q8WXI9)
HDAC2 (Histone deacetylase 2, UniProt Q92769)
MTA3 (Metastasis-associated protein MTA3, UniProt Q9BTC8)
MBD2 (Methyl-CpG-binding domain protein 2, UniProt Q9UBB5)

EC: 3.5.1.98, 3.6.4.12
Rhea reactions: RHEA:13065, RHEA:58196
Reactome: R-HSA-4657018, R-HSA-6805654
PDB structures: 4pc0, 5fxy, 4pbz, 4pby, 4bkx
Evidence: biological system reconstruction evidence based on inference from background scientific knowledge used in manual assertion (ECO:0005547)
References: PMID 27098840, PMID 25123934, PMID 23340908, PMID 21734722, PMID 23791785, PMID 16428440, PMID 24920672